Pathway figure: An overview of metabolic engineering strategies for stepwise enhancing heme supply to produce active hemoglobins and myoglobins
Paper: Metabolic engineering of Bacillus subtilis for the production of active hemoglobins and myoglobins by improving heme supply. Song Wang, et al. Proc Natl Acad Sci U S A. 2025 Jul 2;122(27). PMC12260557, F1

Caption: An overview of metabolic engineering strategies for stepwise enhancing heme supply to produce active hemoglobins and myoglobins. I: pushing more carbon flux into the heme synthetic pathway; II: restraining the competitive consumption of HMB intermediates in the heme synthetic pathway; III: pulling the flow of CPG III toward heme synthesis; IV: blocking the downstream conversion of heme; V: synthesizing active hemoproteins. Abbreviations: α-KG, α-ketoglutarate; L-Glu, L-glutamate; L-Glu-tRNA, L-glutamate-tRNA; hemAKK encodes glutamyl-tRNA reductase inserted two lysine residues (KK) between the second and the third residues; hemX encodes protein HemX; GSA, glutamate-1-semialdehyde; hemL and gsaB encode glutamate-1-semialdehyde 2,1-aminomutase; ALA, 5-aminolevulinic acid; hemB encodes porphobilinogen synthase; PBG, porphobilinogen; hemC encodes HMB synthase; HMB, hydroxymethylbilane; UPG I, uroporphyrinogen I, UPG III, uroporphyrinogen III, hemD and yjjA encode UPG III synthase; nasF encodes UPG III methyltransferase/synthase; sumT encodes UPG III methyltransferase; hemE encodes UPG III decarboxylase; CPG III, coproporphyrinogen III; hemY encodes protoporphyrinogen/CPG III oxidase; CP III, coproporphyrin III; hemH encodes protoporphyrin/coproporphyrin ferrochelatase; Fe-CP III, Fe-coproporphyrin III; hemQ encodes coproheme decarboxylase; hemN and hemZ encode oxygen-independent CPG III oxidase; PPG IX, protoporphyrinogen IX; PP IX, protoporphyrin IX; ctaO encodes protoheme IX farnesyltransferase; gntK encodes gluconate kinase; S-Hb, soybean hemoglobin; C-Hb, clover hemoglobin; B-Mb, bovine myoglobin; P-Mb, porcine myoglobin
